A10/b1 integrin
Type: complex
Organism: Homo sapiens
Identifier: SIGNOR-C167
Members: ITGA10, ITGB1

Targets:
1. A10/b1 integrin (complex) up-regulates Cell_adhesion (phenotype) (indirect). PMID 25388208
2. A10/b1 integrin (complex) up-regulates the activity of PTK2 (indirect). PMID 15688067